Reaction: NADH + Eicosanal = neoabietadienol + NAD(+)
Not balanced or not checked.

The same reaction in each source database:
- ModelSEED: NAD + 9 H+ + neoabietadienol = NADH + eicosanal

Names: alcohol dehydrogenase [NAD(P)+]; ALCOHOL-DEHYDROGENASE-NADP+-RXN.c.metaexp.CPD-7882_CPD-8709_NAD_NADH; alcohol dehydrogenase [NAD(P)]; alcohol:NAD(P)+ oxidoreductase; aldehyde reductase (NADPH/NADH); retinal reductase; alcohol dehydrogenase [NAD(P)(+)]
EC numbers: 1.1.1.71 (alcohol dehydrogenase [NAD(P)(+)])
Source identifiers: ModelSEED rxn36154
MetaNetX MNXR181481
